KCS9, 3-ketoacyl-CoA synthase 9 (Arabidopsis thaliana)
======================================================

Lipid-related gene in the LIPID MAPS Proteome Database (LMP009709). Gene ID 816124. UniProt Q9SIX1.

Synonyms: 3-ketoacyl-CoA synthase 9; F16F14.22; F16F14_22; KCS9
Alternate names: 3-ketoacyl-CoA synthase 9
EC Number: 2.3.1.199
Summary: Encodes KCS9, a member of the 3-ketoacyl-CoA synthase family involved in the biosynthesis of VLCFA (very long chain fatty acids).
Catalytic Activity: A very-long-chain acyl-CoA + malonyl-CoA = CoA + a very-long-chain 3-oxoacyl-CoA + CO(2).
Induction: Repressed by herbicides such as flufenacet and benfuresate. {ECO:0000269 PubMed:12916765}.
Pathway: Lipid metabolism; fatty acid biosynthesis.
Similarity: Belongs to the chalcone/stilbene synthases family. {ECO:0000305}.
Similarity: Contains 1 FAE (fatty acid elongase) domain. {ECO:0000305}.
Subcellular Location: Membrane {ECO:0000305}; Multi-pass membrane protein {ECO:0000305}.
KEGG pathways: Biosynthesis of secondary metabolites; Fatty acid elongation
BioCyc pathways: phosphatidylcholine acyl editing
GO function: transferase activity, transferring acyl groups other than amino-acyl groups (IEA)
GO process: fatty acid biosynthetic process (IEA); response to cold (IEP); response to light stimulus (IEP)
GO component: integral component of membrane (IEA)
Domains: 3-Oxoacyl-[acyl-carrier-protein (ACP)] synthase III C-terminal; FAE1/Type III polyketide synthase-like protein; Thiolase-like; Thiolase-like, subgroup; Very-long-chain 3-ketoacyl-CoA synthase